Protein complexes predicted from mass spectrometry experiments, hu.MAP 3.0, confidence level 1 of 6 (1 is the highest)
Organism: Homo sapiens

Complex 02880.1: ZKSCAN1, ZNF91
Complex 02881.1: KIR2DS2, KIR2DS1
Complex 02882.1: LY6G6D, HERPUD1, RNF139
Complex 02883.1: POR, CYB5R2, FCHSD1, RHCG, RNF115
Complex 02884.1: DHRS12, HEPHL1
Complex 02885.1: WNT11, MSMB, RNASE4
Complex 02886.1: ALDH1A2, OR3A1
Complex 02887.1: CSF3, PTPRJ, ALCAM, CD276, KIAA0319L, PTGFRN, MRC2, LNPEP, ENPP4
Complex 02888.1: FAM209A, COX4I2
Complex 02889.1: PCBP3, HDAC10, MYEOV
Complex 02890.1: HMBS, GABRE
Complex 02891.1: AGPS, ACAA1, PEX39
Complex 02892.1: ZSCAN9, ZNF18, ZNF446
Complex 02893.1: CLEC14A, MRI1
Complex 02894.1: TM2D3, TM2D2
Complex 02895.1: BRCA1, CCDC85A, BARD1
Complex 02896.1: SHD, TMOD4
Complex 02897.1: SACK1B, RBM14
Complex 02898.1: JAGN1, SLC12A4
Complex 02899.1: PTPN18, PSTPIP2
Complex 02900.1: EFR3A, SLC39A3
Complex 02901.1: EPHB3, GPRC5B, ADGRE2
Complex 02902.1: RBM45, USP9X
Complex 02903.1: HAUS5, HAUS3, HAUS6, RNF10, HAUS1, HAUS7, HAUS8, HAUS4, HAUS2
Complex 02904.1: LIPF, LIPN
Complex 02905.1: PPY, GNG10, GNG5, GNA13
Complex 02906.1: HDIP1, MIER1, BAHD1, CDYL
Complex 02907.1: CIMAP1A, ANKRD50
Complex 02908.1: LRRCC1, SLC25A31
Complex 02909.1: SAFB, CAPN13
Complex 02910.1: CTXN1, TSPAN16
Complex 02911.1: ASIC2, SEC62
Complex 02912.1: PRKCSH, EDA, LRRC59
Complex 02913.1: KCNJ18, KCNJ5, KCNJ3
Complex 02914.1: DNPH1, FOSL1
Complex 02915.1: BRDT, STAP2, PADI1
Complex 02916.1: CAPN8, CAST, LIX1L
Complex 02917.1: PCCB, ALDH7A1, FAM81A
Complex 02918.1: CBLIF, GOLM2, PLBD2, C1RL, IGSF9, ENPP5, FBXO2
Complex 02919.1: FRAT2, RILPL2
